ZRC1 (SGD:S000004856)
Organism: Saccharomyces cerevisiae S288C
Type: Gene Ontology causal activity model

Annotated activities:
- ZRC1 acts in intracellular zinc ion homeostasis [mutant phenotype: PMID 10856230]
- ZRC1 has zinc ion binding [automatically integrated combinatorial: PMID 30358795]
- ZRC1 has zinc ion transmembrane transporter activity [mutant phenotype: PMID 2693940]
Other statements:
- ZRC1 (located in fungal-type vacuole membrane) [high throughput direct assay: PMID 26928762]
- ZRC1 (located in fungal-type vacuole) [direct assay: PMID 9712830]